Pathway figure: Targetable pathways in malignant peripheral nerve sheath tumors (MPNSTs)
Paper: Challenges and Progress for Treatment of Malignant Peripheral Nerve Sheath Tumors in the Context of Recent Successes for Sarcoma Therapy. John F. Callaghan, et al. Cancers (Basel). 2025 Dec;17(23). PMC12691404, F1
Automatic matches of the figure's words to Homo sapiens gene names (unchecked): NF1, GRB2, TSC1, TSC2, RHEB, CDK4, MDM2, CDK2

Caption: Targetable pathways in malignant peripheral nerve sheath tumors (MPNSTs). Due to common mutations in NF1, CDKN2A (INK4A, ARF), TP53 (p53), SUZ12, and EED, several interrelated pathways have altered activity in MPNSTs. The RAS-related RAF/MEK/ERK and PI3K/AKT/mTOR pathways as well as the CDK4/6 pathway. Epigenetic regulation through PRC2 is also dysregulated. Commonly mutated proteins are depicted in pink, with consequently activated pathways shown in green, and decrease in inactive states of proteins shown in red. Potential therapeutic inhibitors are identified in red font
